MNXR157357: Isomerization (C16:3), Mitochondrial

Reaction: (2E,7Z,10Z)-hexadecatrienoyl-CoA = 3,7,10-Hexadecatrienoyl Coenzyme A
Mass and charge balanced.
Compounds:
- (2E,7Z,10Z)-hexadecatrienoyl-CoA (MNXM744416; chebi:233785), C37H56N7O17P3S, charge -4, SMILES CCCCC/C=C\C/C=C\CCC/C=C/C(=O)SCCNC(=O)CCNC(=O)[C@H](O)C(C)(C)COP(=O)([O-])OP(=O)([O-])OC[C@H]1O[C@@H](N2C=NC3=C2N=CN=C3N)[C@H](O)[C@@H]1OP(=O)([O-])[O-]
- 3,7,10-Hexadecatrienoyl Coenzyme A (MNXM744429; biggM:3hexdtricoa), C37H56N7O17P3S, charge -4, SMILES CCCCC/C=C\C/C=C\CC/C=C\CC(=O)SCCNC(=O)CCNC(=O)[C@H](O)C(C)(C)COP(=O)([O-])OP(=O)([O-])OC[C@H]1O[C@@H](N2C=NC3=C2N=CN=C3N)[C@H](O)[C@@H]1OP(=O)([O-])[O-]

The same reaction in each source database:
- BiGG FAOXC163Gm (Isomerization (C16:3), Mitochondrial): 2,7,10-Hexadecatrienoyl Coenzyme A = 3,7,10-Hexadecatrienoyl Coenzyme A
- BiGG FAOXC163x (Isomerization (C16:3), Peroxisomal): 2,7,10-Hexadecatrienoyl Coenzyme A = 3,7,10-Hexadecatrienoyl Coenzyme A
